A biosynthetic gene cluster
Organism: Burkholderia sp. FERM BP-3421 (NCBI taxon 1494466)
Biosynthetic class: NRPS, Type I; PKS
Locus: KJ461964.1
Annotation: completeness unknown, quality questionable.

Genes, in cluster order
fr9A (AIC32690.1; 294 aa, + strand): FR9A
fr9B (AIC32691.1; 360 aa, + strand): FR9B. predicted role: biosynthetic; domain order PKS_AT
fr9C (AIC32692.1; 5061 aa, + strand): FR9C. predicted role: biosynthetic; domain order FkbH - PKS_PP - PKS_KS(Trans-AT-KS) - Trans-AT_docking - PKS_KR - PKS_PP - PKS_KS(Trans-AT-KS) - PP-binding - PKS_PP - PKS_KS(Trans-AT-KS) - PKS_PP - Condensation_LCL
fr9DEF (AIC32693.1; 7914 aa, + strand): FR9DEF. predicted role: biosynthetic; domain order Condensation_Starter - AMP-binding - PP-binding - PKS_KS(Trans-AT-KS) - Trans-AT_docking - PKS_DH2 - PKS_KR - cMT - PKS_PP - ACP - PKS_ER - PKS_KS(Trans-AT-KS) - Trans-AT_docking - PKS_DH2 - PS - PKS_KR - ACP - PKS_KS(Trans-AT-KS) - PKS_DHt - PKS_DH2 - PKS_KR - cMT - PP-binding - PKS_KS(Trans-AT-KS) - Trans-AT_docking
fr9GH (AIC32694.1; 4919 aa, + strand): FR9GH. predicted role: biosynthetic; domain order PKS_DH2 - PKS_KR - PKS_PP - PKS_KS(Trans-AT-KS) - Trans-AT_docking - PKS_KR - PP-binding - PKS_KS(Trans-AT-KS) - PKS_DHt - ECH - ACP_beta - ACP_beta - ACP_beta - PKS_KS(Trans-AT-KS) - Trans-AT_docking
fr9I (AIC32695.1; 3052 aa, + strand): FR9I. predicted role: biosynthetic; domain order PKS_KR - PKS_PP - PP-binding - PKS_KS(Trans-AT-KS) - Trans-AT_docking - PKS_DH2 - PS - PP-binding - PKS_KS(Trans-AT-KS) - Trans-AT_docking
fr9J (AIC32696.1; 296 aa, + strand): FR9J. predicted role: biosynthetic; domain order PKS_AT
fr9K (AIC32697.1; 429 aa, + strand): FR9K. predicted role: biosynthetic, additional
fr9L (AIC32698.1; 251 aa, + strand): FR9L. predicted role: biosynthetic, additional; domain order ECH
fr9M (AIC32699.1; 79 aa, + strand): FR9M. predicted role: biosynthetic, additional; domain order PP-binding
fr9N (AIC32700.1; 421 aa, + strand): FR9N. predicted role: biosynthetic; domain order PKS_KS(Trans-AT-KS)
fr9O (AIC32701.1; 377 aa, + strand): FR9O. predicted role: biosynthetic; domain order PKS_AT
fr9P (AIC32702.1; 341 aa, + strand): FR9P. predicted role: biosynthetic, additional; domain order TauD
fr9Q (AIC32703.1; 145 aa, + strand): FR9Q
fr9R (AIC32704.1; 482 aa, + strand): FR9R. predicted role: biosynthetic, additional; domains p450

Assembly line
Module Unk01 on fr9DEF (NRPS type1): adenylation selecting threonine

References: PMID 25097259

This cluster makes spliceostatin, FR901464 (MIBiG BGC0001113).

Compounds
spliceostatin: C51H82N6O12S, 1002.5711 Da; SMILES C[C@H]1C[C@H]([C@H](O[C@H]1C/C=C(\C)/C=C/[C@@H]2[C@H]([C@@]3(C[C@@](O2)(C)OCCNC(=O)CCCCCNC(=O)CCCCCNC(=O)CCCC[C@H]4[C@@H]5[C@H](CS4)NC(=O)N5)CO3)O)C)NC(=O)/C=C\[C@H](C)OC(=O)C; bioactivity: cytotoxic; database ids pubchem:16204481
FR901464: C27H41NO8, 507.2832 Da; SMILES C[C@H]1C[C@H]([C@H](O[C@H]1C/C=C(\C)/C=C/[C@@H]2[C@H]([C@@]3(C[C@@](O2)(C)O)CO3)O)C)NC(=O)/C=C\[C@H](C)OC(=O)C; database ids pubchem:10553647